RHEA:75383: bromide(in) = bromide(out)

Left side:
- bromide (inside): CHEBI:15858; formula Br, charge -1; SMILES [Br-]
Right side:
- bromide (outside): CHEBI:15858; formula Br, charge -1; SMILES [Br-]
Reaction SMILES (left to right): [Br-]>>[Br-]
Status: approved, transport across a membrane, chemically balanced.
Cross-references: Reactome R-HSA-432034.4; Reactome R-HSA-432036.5

Enzymes curated in Swiss-Prot (60 proteins, 15 organisms):
- Homo sapiens (Human): GPHRA, Golgi pH regulator A (B7ZAQ6; experimental; PMID:18794847); CLIC1, Chloride intracellular channel protein 1 (O00299; experimental; PMID:10874038, PMID:16339885); CLDN4, Claudin-4 (O14493; by similarity); GPHRB, Golgi pH regulator B (P0CG08; experimental; PMID:18794847); CLCN1, Chloride channel protein 1 (P35523; experimental; PMID:22641783, PMID:9122265, PMID:9565403, PMID:8112288); CLCN2, Chloride channel protein 2 (P51788; by similarity); CLCNKA, Chloride channel protein ClC-Ka (P51800; experimental; PMID:11734858, PMID:12111250); CLCNKB, Chloride channel protein ClC-Kb (P51801; experimental; PMID:11734858, PMID:12111250); CLDN8, Claudin-8 (P56748; by similarity); CLDN17, Claudin-17 (P56750; experimental; PMID:22402829); AQP6, Aquaporin-6 (Q13520; by similarity); SLC5A8, Sodium-coupled monocarboxylate transporter 1 (Q8N695; experimental; PMID:19864324); SLC26A7, Anion exchange transporter (Q8TE54; by similarity); CLCC1, Chloride channel CLIC-like protein 1 (Q96S66; by similarity); CLIC4, Chloride intracellular channel protein 4 (Q9Y696; by similarity)
- Mus musculus (Mouse): Cldn4, Claudin-4 (O35054; curator inference; PMID:20921420); Clcn1, Chloride channel protein 1 (Q64347; by similarity); Gphr, Golgi pH regulator (Q8BS95; by similarity); Cldn17, Claudin-17 (Q8BXA6; by similarity); Slc5a8, Sodium-coupled monocarboxylate transporter 1 (Q8BYF6; by similarity); Aqp6, Aquaporin-6 (Q8C4A0; by similarity); Slc26a7, Anion exchange transporter (Q8R2Z3; experimental; PMID:15591059); Clcc1, Chloride channel CLIC-like protein 1 (Q99LI2; experimental; PMID:37142673); Clic4, Chloride intracellular channel protein 4 (Q9QYB1; by similarity); Clcn2, Chloride channel protein 2 (Q9R0A1; experimental; PMID:26666914); Clcnkb, Chloride channel protein ClC-Kb (Q9WUB6; by similarity); Clcnka, Chloride channel protein ClC-Ka (Q9WUB7; experimental; PMID:23791703); Clic1, Chloride intracellular channel protein 1 (Q9Z1Q5; by similarity); Cldn8, Claudin-8 (Q9Z260; curator inference; PMID:20921420)
- Rattus norvegicus (Rat): Clcn1, Chloride channel protein 1 (P35524; experimental; PMID:9565403); Clcn2, Chloride channel protein 2 (P35525; experimental; PMID:1311421, PMID:22405205); Clcnkb, Chloride channel protein ClC-Kb (P51802; by similarity); Clcnka, Chloride channel protein ClC-Ka (Q06393; curator inference; PMID:7680033); Clic1, Chloride intracellular channel protein 1 (Q6MG61; by similarity); Aqp6, Aquaporin-6 (Q9WTY0; curator inference; PMID:12177001); Clcc1, Chloride channel CLIC-like protein 1 (Q9WU61; by similarity); Clic4, Chloride intracellular channel protein 4 (Q9Z0W7; experimental; PMID:17453412)
- Bos taurus (Bovine): CLCC1, Chloride channel CLIC-like protein 1 (Q1LZF8; by similarity); GPHR, Golgi pH regulator (Q5BIM9; by similarity); CLIC1, Chloride intracellular channel protein 1 (Q5E9B7; by similarity); CLIC4, Chloride intracellular channel protein 4 (Q9XSA7; by similarity)
- Canis lupus familiaris (Dog) (Canis familiaris): CLDN4, Claudin-4 (A0A8C0N7E5; by similarity); CLCN1, Chloride channel protein 1 (Q9MZT1; by similarity)
- Cavia porcellus (Guinea pig): CLCN2, Chloride channel protein 2 (Q9WU45; by similarity)
- Cricetulus griseus (Chinese hamster) (Cricetulus barabensis griseus): GPHR, Golgi pH regulator (B2ZXD5; by similarity)
- Danio rerio (Zebrafish) (Brachydanio rerio): slc5a8, Sodium-coupled monocarboxylate transporter 1 (Q3ZMH1; by similarity)
- Gallus gallus (Chicken): GPR89, Golgi pH regulator (Q5F448; by similarity)
- Oryctolagus cuniculus (Rabbit): CLCN2, Chloride channel protein 2 (P51789; by similarity); CLCNKA, Chloride channel protein ClC-Ka (P51803; by similarity); CLCNKB, Chloride channel protein ClC-Kb (P51804; by similarity); SLC26A7, Anion exchange transporter (Q8HY59; by similarity); CLIC1, Chloride intracellular channel protein 1 (Q95MF9; by similarity)
- Pongo abelii (Sumatran orangutan) (Pongo pygmaeus abelii): CLIC4, Chloride intracellular channel protein 4 (Q5R957; by similarity); SLC26A7, Anion exchange transporter (Q5RAL2; by similarity)
- Salmo salar (Atlantic salmon): gpr89, Golgi pH regulator (B5X1G3; by similarity)
- Sus scrofa (Pig): CLDN17, Claudin-17 (C3VMW3; by similarity); CLIC1, Chloride intracellular channel protein 1 (Q29238; by similarity)
- Xenopus laevis (African clawed frog): gphr-L, Golgi pH regulator (Q6DDW6; by similarity); slc5a8, Sodium-coupled monocarboxylate transporter 1 (Q7SYH5; by similarity)
- Xenopus tropicalis (Western clawed frog) (Silurana tropicalis): slc5a8, Sodium-coupled monocarboxylate transporter 1 (Q5BL81; by similarity)

Literature: PMID:15591059, PMID:3047312, PMID:19864324
